cassine
Homo sapiens, Comparative Toxicogenomics Database, MeSH C426663

Interactions in context:
- [cassine co-treated with spectaline] results in decreased expression of CCND1 mRNA (PMID 26616281)
- [cassine co-treated with spectaline] results in decreased phosphorylation of MAPK1 protein (PMID 26616281)
- [cassine co-treated with spectaline] results in decreased phosphorylation of MAPK3 protein (PMID 26616281)

Effects on cell and tissue processes:
- [cassine co-treated with spectaline] results in decreased cell population proliferation, in Brain, Cell Line, Tumor (PMID 26616281)
- [cassine co-treated with spectaline] results in decreased cell population proliferation, in Hep G2 Cells (PMID 26616281)
- [cassine co-treated with spectaline] results in decreased cell population proliferation, in MCF-7 Cells (PMID 26616281)
- [cassine co-treated with spectaline] results in decreased cell population proliferation, in Lung, Cell Line, Tumor (PMID 26616281)
- [cassine co-treated with spectaline] results in decreased cell population proliferation, in Breast, Cell Line, Tumor (PMID 26616281)
- [cassine co-treated with spectaline] results in increased negative regulation of mitotic cell cycle, in Hep G2 Cells (PMID 26616281)
